Reaction: ATP + L-Tryptophan <=> Diphosphate + (L-Tryptophyl)adenylate
KEGG reaction R12782

## Equation
ATP + L-Tryptophan <=> Diphosphate + (L-Tryptophyl)adenylate

## Compounds
* ATP (C00002, C10H16N5O13P3)
* Diphosphate (C00013, H4P2O7)
* L-Tryptophan (C00078, C11H12N2O2)
* (L-Tryptophyl)adenylate (C22391, C21H24N7O8P)

## Enzymes
* L-tryptophan---[L-tryptophyl-carrier protein] ligase (EC 6.2.1.73)

## Comment
* the first step of two-step reaction (see R12784, R12782+R12783)

## Cross-references
* RHEA: 61795
